Reaction: Plastoquinol + Zeta-Carotene + O2 = Plastoquinone + Neurosporene + 2 H2O
Not balanced or not checked.

The same reaction in each source database:
- BiGG: 2 H2O H2O + Neurosporene + Plastoquinone = O2 O2 + Plastoquinol + Zeta-Carotene

Names: Zeta-carotene desaturase

Source identifiers: BiGG ZDS
MetaNetX MNXR105276
